superpathway of S-adenosyl-L-methionine biosynthesis

Source: MetaCyc pathway diagram

Processes:
1. ATP + asp => L-aspartyl-4-phosphate + ADP
   catalysed by: LysC (inhibited by leu, lys, S-(2-aminoethyl)-L-cysteine); LysC; aspartokinase (aspartokinase α subunit, aspartokinase β subunit); aspartate kinase II (aspartate kinase II α subunit, aspartate kinase II β subunit) (needs or is activated by K+, ammonium) (inhibited by lys); ThrA (needs or is activated by L-homoserine) (inhibited by lys, thr); aspartate kinase (needs or is activated by Mg2+) (inhibited by thr); AT3G02020; MetL; YclM (needs or is activated by thr) (inhibited by lys)
2. NADPH + H+ + L-aspartyl-4-phosphate <=> phosphate + L-aspartate-semialdehyde + NADP+
   catalysed by: Asd; Asd (inhibited by formaldehyde); aspartate semialdehyde dehydrogenase; Asd (inhibited by glutathione, ammonium, borate, N-ethylmaleimide, tris, L-cystine, p-hydroxymercuribenzoate, K+, Na+, iodoacetate, L-2-amino-4-oxo-5-chloropentanoate, 5,5'-dithio-bis-2-nitrobenzoate)
3. NAD(P)H + H+ + L-aspartate-semialdehyde => NAD(P)+ + L-homoserine
   catalysed by: ThrA (needs or is activated by ATP, K+) (inhibited by L-2-amino-4-oxo-5-chloropentanoate, thr); MetL
4. L-homoserine + succinyl-CoA => coenzyme A + O-succinyl-L-homoserine
   catalysed by: MetA (inhibited by diethylpyrocarbonate, α-methylmethionine, SAM, iodoacetamide, met)
5. O-succinyl-L-homoserine + cys => H+ + L-cystathionine + succinate
   catalysed by: cystathionine γ-synthase; MetB
6. L-cystathionine => 2-aminoprop-2-enoate + L-homocysteine
   catalysed by: L-cystathione β-lyase / β L-selenocystathionase
7. 5-methyltetrahydropteroyl tri-L-glutamate + L-homocysteine <=> tetrahydropteroyl tri-L-glutamate + met
   catalysed by: MetE [extracellular region] (needs or is activated by Zn2+ [extracellular region]) (inhibited by tetrahydropteroyl-α-glutamylglutamate [extracellular region], EDTA [extracellular region], 5-methyl-tetrahydropteroyl-α-glutamylglutamate [extracellular region], pteroyl-γ-glutamyl-γ-glutamylglutamate [extracellular region]); methionine synthase; homocysteine methyltransferase; MetE; MetE (inhibited by phosphate, EDTA)
8. a 5-methyltetrahydrofolate + L-homocysteine => a tetrahydrofolate + met
   catalysed by: MetH (needs or is activated by methylcobalamin, Zn2+) (inhibited by met, tetrahydropteroyl mono-L-glutamate); methionine synthase; MetH; MetE
9. H2O + ATP + met => diphosphate + phosphate + SAM
   catalysed by: SAMS2; Sam1 (needs or is activated by SAM, Mg2+, K+) (inhibited by cycloleucine, GTP, (2S)-2-aminohex-4-ynoate, (2S,4Z)-2-aminohex-4-enoate, diphosphate, SAM, triphosphate, trifluoromethionine); methionine adenosyltransferase (inhibited by diphosphate, SAM); MetK; Sam2; methionine adenosyltransferase [cytoplasm] (needs or is activated by ammonium [cytoplasm], K+ [cytoplasm], Co2+ [cytoplasm], Mg2+ [cytoplasm], Mn2+ [cytoplasm]) (inhibited by SAM [cytoplasm], ADP [cytoplasm], CTP [cytoplasm], diphosphate [cytoplasm], GTP [cytoplasm], cycloleucine [cytoplasm], L-ethionine [cytoplasm], phosphate [cytoplasm], triphosphate [cytoplasm]); MetK (needs or is activated by Mg2+, K+) (inhibited by triphosphate, SAM, diimidotriphosphate, L-norleucine, UO2+, adenylyl-imidodiphosphate, 3-(sulfanylcarbamoyl)-L-alanine, phosphate, diphosphate); Sam-1; MetK (needs or is activated by Mg2+, K+)
10. 2-aminoprop-2-enoate => 2-iminopropanoate
11. 2-iminopropanoate + H2O => pyruvate + ammonium
   catalysed by: RidA

Identifier: MET-SAM-PWY
